MNXR169520: N-terminal amino-acid N(alpha)-acetyltransferase NatA

Reaction: N-terminal L-cysteinyl-[protein] (MNXM1090525) + acetyl-CoA (MNXM1104266) = N-terminal N(alpha)-acetyl-L-cysteinyl-[protein] (MNXM1090526) + CoA (MNXM727276)
Not balanced or not checked.
Compounds:
- N-terminal L-cysteinyl-[protein] (MNXM1090525; rheaG:12707)
- acetyl-CoA (MNXM1104266; chebi:57288), C23H34N7O17P3S, charge -4, SMILES CC(=O)SCCNC(=O)CCNC(=O)[C@H](O)C(C)(C)COP(=O)([O-])OP(=O)([O-])OC[C@H]1O[C@@H](N2C=NC3=C2N=CN=C3N)[C@H](O)[C@@H]1OP(=O)([O-])[O-]
- N-terminal N(alpha)-acetyl-L-cysteinyl-[protein] (MNXM1090526; rheaG:12708)
- CoA (MNXM727276; chebi:57287), C21H32N7O16P3S, charge -4, SMILES CC(C)(COP(=O)([O-])OP(=O)([O-])OC[C@H]1O[C@@H](N2C=NC3=C2N=CN=C3N)[C@H](O)[C@@H]1OP(=O)([O-])[O-])[C@@H](O)C(=O)NCCC(=O)NCCS
EC numbers: 2.3.1.255 (N-terminal amino-acid N(alpha)-acetyltransferase NatA)

The same reaction in each source database:
- Rhea 50512: N-terminal L-cysteinyl-[protein] + acetyl-CoA = N-terminal N(alpha)-acetyl-L-cysteinyl-[protein] + CoA + H(+)
